Pathway figure: The Arabidopsis flavonoid biosynthetic pathway
Paper: Flavonoids Are Differentially Taken Up and Transported Long Distances in Arabidopsis. Charles S. Buer, et al. Plant Physiol. 2007 Oct;145(2):478-490. PMC2048715, F1
Possible Homo sapiens genes, matched automatically to the figure's text: LYST

Caption: The Arabidopsis flavonoid biosynthetic pathway. The Arabidopsis mutants in the early part of the pathway are bracketed. The mutants used in these experiments are in bold type. The insets show the chemical structures of N (a flavanone) and Q (a flavonol). Enzyme abbreviations: CHI, chalcone isomerase; CHS, chalcone synthase; DFR, dihydroflavonol reductase; F3H, flavonol 3-hydroxylase; FLS, flavonol synthase. The figure is modified from .
